siroheme biosynthesis (MetaCyc pathway; reactions matched in BKMS-react)

- uroporphyrinogen-III C-methyltransferase (EC 2.1.1.107) [Saccharomyces cerevisiae S288C MET1; Escherichia coli K-12 cysG; Arabidopsis thaliana UPM1; Bacillus subtilis subsp. subtilis str. 168 nasF, sumT]; no enzyme assigned: S-adenosyl-L-methionine + uroporphyrinogen III = S-adenosyl-L-homocysteine + precorrin-1
   note: first step of two-step reaction (R03194, R07237+R07238), subsequently R07238; natural substrates
   ids: KEGG R07237; MetaCyc UROPORIIIMETHYLTRANSA-RXN; BRENDA BR43866
- no enzyme assigned; uroporphyrinogen-III C-methyltransferase (EC 2.1.1.107) [Saccharomyces cerevisiae S288C MET1; Escherichia coli K-12 cysG; Arabidopsis thaliana UPM1; Bacillus subtilis subsp. subtilis str. 168 nasF, sumT]: S-adenosyl-L-methionine + precorrin-1 = S-adenosyl-L-homocysteine + precorrin-2
   note: second step of two-step reaction (R03194, R07237+R07238), following after R07237; This enzyme catalyzes two sequential methylation reactions, the first forming precorrin-1 and the second leading to the formation of precorrin-2.  It is the first of three steps leading to the formation of siroheme from uroporphyrinogen III.  The second step involves an NAD(+)-dependent dehydrogenation to form sirohydrochlorin from precorrin-2 (EC 1.3.1.76) and the third step involves the chelation of Fe(2+) to sirohydrochlorin to form siroheme (EC 4.99.1.4).  In Saccharomyces cerevisiae, the last two steps are carried out by a single bifunctional enzyme, Met8p.  In some bacteria, steps 1-3 are catalyzed by a single multifunctional protein called CysG, whereas in Bacillus megaterium, three separate enzymes carry out each of the steps, with SirA being responsible for the above reaction.  Also involved in the biosynthesis of cobalamin.; natural substrates
   ids: KEGG R07238; MetaCyc RXN-8675; BRENDA BR49530
- sirohydrochlorin cobaltochelatase (EC 4.99.1.3); sirohydrochlorin ferrochelatase (EC 4.99.1.4) [Saccharomyces cerevisiae S288C MET8; Escherichia coli K-12 cysG; Arabidopsis thaliana SIRB; Bacillus subtilis subsp. subtilis str. 168 sirB]; precorrin-2 dehydrogenase (EC 1.3.1.76) [Saccharomyces cerevisiae S288C MET8; Escherichia coli K-12 cysG; Bacillus subtilis subsp. subtilis str. 168 sirC]: siroheme + 2 H+ = sirohydrochlorin + Fe2+
   note: multifunctional enzyme: siroheme synthase: sirohydrochlorin ferrochelatase (R03194+R03947+R02864)   following after R03947; natural substrates
   ids: KEGG R02864; MetaCyc SIROHEME-FERROCHELAT-RXN; BRENDA BR48009
- precorrin-2 dehydrogenase (EC 1.3.1.76) [Saccharomyces cerevisiae S288C MET8; Escherichia coli K-12 cysG; Bacillus subtilis subsp. subtilis str. 168 sirC]: precorrin-2 + NAD+ = sirohydrochlorin + NADH + H+
   note: multifunctional enzyme: siroheme synthase: precorrin-2 dehydrogenase (R03194+R03947+R02864)   following after R03194, subsequently R02864; natural substrates
   ids: KEGG R03947; MetaCyc DIMETHUROPORDEHYDROG-RXN; BRENDA BR47985
Gene names in square brackets are Swiss-Prot proteins with that EC number.